# Mestanolone (JAN/INN)
KEGG drug D01533
Also called: Mesanolon (TN)

[Properties]
Formula: C20H32O2
Exact mass: 304.2402
Mol weight: 304.47

[Efficacy]
Anabolic

[Targets]
NR3C4 (AR)

[Pathways of the targets]
Oocyte meiosis (hsa04114)

[Class]
Hormonal agent
DG01590  Androgen receptor agonist
DG01605  Anabolic steroid

[Classification]
Drug groups > Hormonal agent > DG01590  Androgen receptor agonist > DG01605  Anabolic steroid
Target-based classification of drugs > Nuclear receptors > Estrogen like receptors > 3-Ketosteroid receptor > NR3C4 (AR)

[Cross-references]
CAS: 521-11-9
PubChem: 7848596
LigandBox: D01533
NIKKAJI: J5.180B
